MNXR180814: phospholipid: diacylglycerol acyltransferase (18:1(9Z))

Reaction: 1-octadec-9-enoyl-sn-glycerol 3-phosphate + Triacylglycerol (18:1(11Z)/18:1(11Z)/18:1(9Z)) = 1,2-Diacyl-sn-glycerol (1,2-di-(11Z)-octadecenoyl, 18:1(11Z)/18:1(11Z)) + 1,2-di-(9Z)-octadecenoyl-sn-glycerol 3-phosphate
Not balanced or not checked.

The same reaction in each source database:
- ModelSEED rxn35056 (phospholipid: diacylglycerol acyltransferase (18:1(9Z)); R_PLDAGAT18111Z18111Z1819Z4): 1,2-Diacyl-sn-glycerol (1,2-di-(11Z)-octadecenoyl, 18:1(11Z)/18:1(11Z)) + 1,2-di-(9Z)-octadecenoyl-sn-glycerol 3-phosphate = 1-octadec-9-enoyl-sn-glycerol 3-phosphate + Triacylglycerol (18:1(11Z)/18:1(11Z)/18:1(9Z))
